Organism: Amaranthus hypochondriacus (Prince-of-Wales feather) (Amaranthus hybridus var. hypochondriacus)

Sub-pathway: betaine from betaine aldehyde
Step 1 of 1: Betaine aldehyde dehydrogenase, chloroplastic, gene BADH4, UniProt O04895, EC 1.2.1.8
  betaine aldehyde + NAD(+) + H2O = glycine betaine + NADH + 2 H(+) [RHEA:15305]
  Location: Plastid, chloroplast

Pathway: betaine biosynthesis via choline pathway (amine and polyamine biosynthesis) in Amaranthus hypochondriacus (Prince-of-Wales feather) (Amaranthus hybridus var. hypochondriacus).
